# Protocadherin beta-13 (gene PCDHB13, UniProt Q9Y5F0, HMDBP07903, locus 5q31); also called PCDH-beta-13

Organism: Homo sapiens
Location: Cell membrane; Single-pass type I membrane protein
General function: Involved in calcium ion binding
Specific function: Potential calcium-dependent cell-adhesion protein. May be involved in the establishment and maintenance of specific neuronal connections in the brain
Domains: Cadherin (PF00028), Cadherin_2 (PF08266)

## Associated metabolites
Calcium

## Gene Ontology
Component: cell part; membrane; plasma membrane
Function: ion binding; cation binding; metal ion binding; binding; calcium ion binding
Process: cellular process; cell adhesion; cell-cell adhesion; homophilic cell adhesion

## References
PMID 15489334, PMID 12975309, PMID 10380929, PMID 11322959